A biochemical reaction

Equation:
Melatonin + Oxygen <=> Formyl-N-acetyl-5-methoxykynurenamine

Compounds:
Oxygen (C00007, O2)
Melatonin (C01598, C13H16N2O2)
Formyl-N-acetyl-5-methoxykynurenamine (C05642, C13H16N2O4)

Substrate-product pairs:
Melatonin / Formyl-N-acetyl-5-methoxykynurenamine (RC00356)

Pathways:
Tryptophan metabolism (map00380)

The reaction described above: melatonin:oxygen 2,3-dioxygenase (indole-decyclizing)
KEGG reaction R03628

Enzymes:
indoleamine 2,3-dioxygenase (EC 1.13.11.52)

Orthologs:
indoleamine 2,3-dioxygenase (IDO, INDO, K00463): human IDO2, IDO1; budding yeast BNA2
